Arginine deiminase (gene ARCA, UniProt C0MBK4, HMDBP12536); also called ADI, Arginine dihydrolase, AD

Organism: Streptococcus equi subsp. equi 4047
EC: 3.5.3.6

Associated metabolites
Carbamoyl

Pathways
Arginine biosynthesis (map00220); Biosynthesis of secondary metabolites (map01110); L-arginine degradation via ADI pathway

Gene Ontology
Biological process: arginine catabolic process to ornithine
Cellular component: cytoplasm
Molecular function: arginine deiminase activity

References
PMID 19325880